Pathway: UMP biosynthesis via de novo pathway
Organism: Escherichia coli (strain SMS-3-5 / SECEC)

Class: Pyrimidine metabolism

Sub-pathway: (S)-dihydroorotate from bicarbonate
Step 2 of 3: Aspartate carbamoyltransferase catalytic subunit, gene pyrB (EcSMS35_4726), UniProt B1LRD2, EC 2.1.3.2
  carbamoyl phosphate + L-aspartate = N-carbamoyl-L-aspartate + phosphate + H(+) [RHEA:20013]
  Evidence for the pathway: by sequence model
Step 3 of 3: Dihydroorotase, gene pyrC (EcSMS35_2067), UniProt B1LIU8, EC 3.5.2.3
  (S)-dihydroorotate + H2O = N-carbamoyl-L-aspartate + H(+) [RHEA:24296]
  Cofactors: Zn(2+)
  Evidence for the pathway: by sequence model

Sub-pathway: orotate from (S)-dihydroorotate (quinone route)
Step 1 of 1: Dihydroorotate dehydrogenase (quinone), gene pyrD (EcSMS35_2174), UniProt B1LJR7, EC 1.3.5.2
  (S)-dihydroorotate + a quinone = orotate + a quinol [RHEA:30187]
  Cofactors: FMN
  Location: Cell membrane; Peripheral membrane protein
  Function: Catalyzes the conversion of dihydroorotate to orotate with quinone as electron acceptor.
  Evidence for the pathway: by sequence model

Sub-pathway: UMP from orotate
Step 1 of 2: Orotate phosphoribosyltransferase, gene pyrE (EcSMS35_3977), UniProt B1LK79, EC 2.4.2.10
  orotidine 5'-phosphate + diphosphate = orotate + 5-phospho-alpha-D-ribose 1-diphosphate [RHEA:10380]
  Cofactors: Mg(2+)
  Function: Catalyzes the transfer of a ribosyl phosphate group from 5-phosphoribose 1-diphosphate to orotate, leading to the formation of orotidine monophosphate (OMP).
  Evidence for the pathway: by sequence model
Step 2 of 2: Orotidine 5'-phosphate decarboxylase, gene pyrF (EcSMS35_1847), UniProt B1LH07, EC 4.1.1.23
  orotidine 5'-phosphate + H(+) = UMP + CO2 [RHEA:11596]
  Function: Catalyzes the decarboxylation of orotidine 5'-monophosphate (OMP) to uridine 5'-monophosphate (UMP).
  Evidence for the pathway: by sequence model
